CETN2 (Homo sapiens): relations recorded in PhosphoSitePlus

CETN2 has its phosphorylation controlled by AURKA [PMID 11279195, 21731694, 23844208, 31202846]; CSNK2A1 [PMID 23844208, 24918055]; PRKACA [PMID 11279195, 21731694, 23844208, 31202846].